dctn2 (ZFIN:ZDB-GENE-040426-1279)
GO-CAM causal activity model. Organism: Danio rerio.

Annotated activities:
- dctn2 acts causally upstream of or within auditory receptor cell development [mutant phenotype: PMID 19666822]
- dctn2 acts causally upstream of or within establishment or maintenance of apical/basal cell polarity [mutant phenotype: PMID 19666822]
- dctn2 acts causally upstream of or within photoreceptor cell maintenance [mutant phenotype: PMID 19666822]
- dctn2 acts causally upstream of or within nuclear migration [mutant phenotype: PMID 17785424]
- dctn2 acts causally upstream of or within P granule organization [mutant phenotype: PMID 18507824]
- dctn2 acts causally upstream of or within eye photoreceptor cell differentiation [mutant phenotype: PMID 19666822]
- dctn2 acts causally upstream of or within glial cell differentiation [mutant phenotype: PMID 19666822]